Reaction: Na(+) [side 1] + L-citrulline [side 2] + L-tryptophan [side 1] = Na(+) [side 2] + L-citrulline [side 1] + L-tryptophan [side 2]
Mass and charge balanced. Transport between compartments.
Compounds:
- Na(+) (MNXM27; chebi:29101), Na, charge 1, SMILES [Na+]
- L-citrulline (MNXM732471; chebi:57743), C6H13N3O3, charge 0, SMILES NC(=O)NCCC[C@H]([NH3+])C(=O)[O-]
- L-tryptophan (MNXM741553; chebi:57912), C11H12N2O2, charge 0, SMILES [NH3+][C@@H](CC1=CNC2=C1C=CC=C2)C(=O)[O-]

The same reaction in each source database:
- BiGG: Sodium [cytosol] + L-Tryptophan [cytosol] + L-Citrulline [extracellular] = L-Citrulline [cytosol] + Sodium [extracellular] + L-Tryptophan [extracellular]

Names: Y+LAT2 Utilized transport

Source identifiers: BiGG r1941
MetaNetX MNXR105852
